Organism: Homo sapiens

Subunits
Serine/arginine-rich splicing factor 6 (SRSF6, UniProt Q13247). Plays a role in constitutive splicing and modulates the selection of alternative splice sites. Plays a role in the alternative splicing of MAPT/Tau exon 10. Binds to alternative exons of TNC pre-mRNA and promotes the expression of alternatively spliced TNC. Plays a role in wound healing and in the regulation of keratinocyte differentiation and proliferation via its role in alternative splicing.
Serine/arginine-rich splicing factor 9 (SRSF9, UniProt Q13242). Plays a role in constitutive splicing and can modulate the selection of alternative splice sites. Represses the splicing of MAPT/Tau exon 10.

Enzyme or complex: SRp30c-SRp55 complex